Reaction: 2 H+ + 2 NADPH + 2-Methyl-3-glutathionyl-5-hydroxy-1,4-naphthoquinone <-> 2 NADP+ + 2-Methyl-3-glutathionyl-5-hydroxy-hydronaphthoquinone (SABIO-RK)
MetaNetX Reaction: MNXR129936

Rattus norvegicus: thioredoxin-disulfide reductase (EC 1.8.1.9), Txnrd1 (O89049). Source: Interactions of quinones with thioredoxin reductase: a challenge to the antioxidant role of the mammalian selenoprotein (PMID 14604985).
  H+ + NADPH + 2-Methyl-3-glutathionyl-5-hydroxy-1,4-naphthoquinone => 2-Methyl-3-glutathionyl-5-hydroxy-hydronaphthoquinone + NADP+; rate law Ping Pong; recombinant; pH 7, 25 °C; kcat/Km(2-Methyl-3-glutathionyl-5-hydroxy-1,4-naphthoquinone) 7000 ± 1000 M^-1 s^-1, concentration(2-Methyl-3-glutathionyl-5-hydroxy-1,4-naphthoquinone) 0 to 5e-05 M, kcat 0.11 ± 0.02 s^-1